MNXR172205: reaction in the MetaNetX namespace

Reaction: S-(2,4-Dinitrobenzyl)glutathionylspermidine (MNXM1099685) + chloride (MNXM735978) = glutathionylspermidine (MNXM1371114) + 1-chloro-2,4-dinitrobenzene (MNXM1398)
Not balanced or not checked.
Compounds:
- S-(2,4-Dinitrobenzyl)glutathionylspermidine (MNXM1099685; sabiorkM:30115)
- chloride (MNXM735978; chebi:17996), Cl, charge -1, SMILES [Cl-]
- glutathionylspermidine (MNXM1371114; chebi:57835), C17H36N6O5S, charge 2, SMILES [NH3+]CCCC[NH2+]CCCNC(=O)CNC(=O)[C@H](CS)NC(=O)CC[C@H]([NH3+])C(=O)[O-]
- 1-chloro-2,4-dinitrobenzene (MNXM1398; chebi:34718), C6H3ClN2O4, charge 0, SMILES O=[N+]([O-])C1=CC=C(Cl)C([N+](=O)[O-])=C1

The same reaction in each source database:
- SABIO-RK 14317: Glutathionylspermidine + 1-Chloro-2,4-dinitrobenzene = HCl + S-(2,4-Dinitrobenzyl)glutathionylspermidine
